Possible Homo sapiens genes, matched automatically to the figure's text: HGF, GAB1, MTOR

Caption: HGF induces alectinib resistance by activating the MET/Gab1 axis. HGF stimulates MET phosphorylation, and then promotes the integration of MET with Gab1, which is the main way of Gab1 phosphorylation; Gab1 phophorylating activates the AKT/mTOR and ERK signalling pathways and contributing to cell survival. Metformin blocks the binding of MET and Gab1 and then inhibits Gab1 phosphorylation and the activation of downstream signalling, leading to cell death.
Paper: Metformin reduces HGF-induced resistance to alectinib via the inhibition of Gab1. Hengyi Chen, et al. Cell Death Dis. 2020 Feb;11(2):111. PMC7010683, Fig. 8
Pathway figure: Metformin reduces HGF-induced resistance to alectinib via the inhibition of Gab1
